SCN10A: innate immunity interactions
Curated in InnateDB. Organism: Homo sapiens.

LMNA interacts with SCN10A (physical association; SCN10A dna). chromatin immunoprecipitation assay, fibroblast of dermis, dermis, PMID 24782521